MNXR187425: reaction in the MetaNetX namespace

Reaction: S-CD-Apo-SP-Complex = CD-S-SP-Complex
Not balanced or not checked.
Compounds:
- S-CD-Apo-SP-Complex (MNXM1100985; seedM:cpd36206)
- CD-S-SP-Complex (MNXM1101015; seedM:cpd36382)

The same reaction in each source database:
- ModelSEED rxn47413: S-CD-Apo-SP-Complex = CD-S-SP-Complex
